Mitochondrial ribosome-associated quality control

Organism: Homo sapiens
Source: Reactome R-HSA-9937383; GO: mitochondrial translational termination (GO:0070126)

Parent pathway: Mitochondrial translation

Translation can stall due to lack of tRNAs or due to defects in mRNAs and tRNAs (reviewed in Yip and Shao 2021, Nadler et al. 2022). A stalled mitochondrial 55S ribosome is bound to an mRNA, a tRNA at the exit site (E site), a peptidyl-tRNA at the P site, and a nascent polypeptide covalently attached to a nascent polypeptide covalently attached to the P-site tRNA (that is, a peptidyl-tRNA) (Desai et al. 2020).
In the case of a defective tRNA, dissociation of the complex is initiated by the separation of the 39S and 28S subunits of the stalled 55S ribosome (Desai et al 2020). The MALSU1:MIEF1:NDUFAB1 complex, which normally binds the 39S subunit prior to subunit association during translation initiation, also plays a role in either initiating or maintaining separation of the subunits of the stalled ribosome, as the complex is observed to be associated with the dissociated 39S subunit of a stalled ribosome (Desai et al. 2020). The E-site tRNA, the peptidyl-tRNA, and the nascent polypeptide remain bound to the 39S subunit (Desai et al. 2020).
Subsequent to dissociation of the 39S and 28S subunits, the MTRFR:MTRES1 complex binds the 39S:tRNA:peptidyl-tRNA:polypeptide complex, probably resulting in the ejection of the E-site tRNA (Desai et al. 2020). MTRFR binds the empty A site of the ribosome and MTRES1 binds the anticodon stem-loop of the peptidyl-tRNA (Desai et al. 2020). The MTRFR subunit of the MTRFR:MTRES1 complex is thought to hydrolyze the nascent polypeptide from the peptidyl-tRNA, regenerating the tRNA. MTRFR then ejects the nascent polypeptide and MTRES1 ejects the P-site tRNA.
In the case of a mRNA lacking a stop codon (non-stop mRNA), the ribosome translates to the 3' end of the mRNA. Without a stop codon, neither of the normal mitochondrial translation termination factors, MTRF1L (MTRF1A) or MTRF1, are recruited to the A site of the ribosome to release the nascent polypeptide from the peptidyl-tRNA. Instead, the empty A site and empty mRNA channel are recognized by ICT1 (MRPL58) (Feaga et al. 2016, Kummer et al. 2021) which extends its elongated C-terminal region into the mRNA channel (Kummer et al. 2021). ICT1 then hydrolyzes the peptidyl-tRNA bond to release the nascent polypeptide and regenerate the tRNA (Richter et al. 2010, Feaga et al. 2016). The ribosome is then recycled to yield separate 39S and 28S subunits by an uncharacterized mechanism.
PMID: 33243891, 34923906, 27029019, 33966939, 20186120

Steps in order:

Step 1. Stalled 55S mitochondrial ribosome is dissociated to yield 28S subunit and 39S subunit:mRNA:peptidyl-tRNA:tRNA
Mitochondrial ribosomes that are stalled due to a defective tRNA are observed by cryo-EM to be dissociated into 39S and 28S subunits (Desai et al. 2020). The 39S subunit contains a tRNA at the E site and a peptidyl-tRNA at the P site (Desai et al. 2020). The dissociated 39S subunit is also bound by the MALSU1:MIEF1:NDUFAB1 complex (Desai et al. 2020), which also participates in separating the ribosomal subunits during translation initiation (Brown et al. 2017). The mechanism that causes separation of the subunits of a stalled ribosome is unknown.
Reaction: 55S ribosome:mRNA:peptidyl-tRNA at P site:tRNA at E site + MALSU1:MIEF1:NDUFAB1 => 28S ribosomal subunit + 39S ribosomal subunit:mRNA:peptidyl-tRNA at P site:tRNA at E site:MALSU1:MIEF:NDUFAB1
Compartment: mitochondrial inner membrane
Where:
  55S ribosome:mRNA:peptidyl-tRNA at P site:tRNA at E site = complex of Mature tRNA with 3' CCA, mRNA, 55S ribosome, peptidyl-tRNA with elongated peptide
  Mature tRNA with 3' CCA = any of MT-TA (RNA), MT-TC (RNA), MT-TD (RNA), MT-TE (RNA), MT-TF (RNA), MT-TG (RNA), MT-TH (RNA), MT-TI (RNA), MT-TK (RNA), MT-TL1 (RNA), MT-TL2 (RNA), MT-TM (RNA), MT-TN (RNA), MT-TP (RNA), MT-TQ (RNA), MT-TR (RNA), MT-TS1 (RNA), MT-TS2 (RNA), MT-TT (RNA), MT-TV (RNA), MT-TW (RNA), MT-TY (RNA)
  55S ribosome = complex of 39S ribosomal subunit, 28S ribosomal subunit
  39S ribosomal subunit = complex of MRPL55, MRPL54, MRPL48, MRPL52, MRPL1, MRPL14, MRPL32(1-188), MT-TV (RNA), MRPL27, MRPL28, 2 OXA1L, MRPL49, MRPL57, MRPL53, MRPL44, MRPL12, MRPL24, MRPL2, MRPL34, MRPL11, MRPL17, MRPL18, Mitochondrial 16S rRNA (MT-RNR2), MRPL41, MRPL20, MRPL33, MRPL10, MRPL3, MRPL23, MRPL4, MRPL9, MRPL36, MRPL40, MRPL30, MRPL42, MRPL47, MRPL46, MRPL16, MRPL22, MRPL13, MRPL37, ICT1 (MRPL58), MRPL15, MRPL51, MRPL39, MRPL43, MRPL50, MRPL19, MRPL35, MRPL45, GADD45GIP1, MRPL38, MRPL21
  28S ribosomal subunit = complex of MRPS26, MRPS22, DAP3, CHCHD1, MRPS23, MRPS36 (KGD4), MRPS33, MRPS6, MRPS11, MRPS28, MRPS2, PTCD3, MRPS17, MRPS18A,B,C, MRPS35, MRPS15, MRPS5, MRPS31, MRPS34, MRPS16, ERAL1, MRPS30, MRPS12, Mitochondrial 12S rRNA (MT-RNR1), MRPS14, MRPS9, MRPS27, MRPS7, MRPS21, AURKAIP1, MRPS24, MRPS10, MRPS25
  MRPS18A,B,C = any of MRPS18A, MRPS18B, MRPS18C
  MALSU1:MIEF1:NDUFAB1 = complex of NDUFAB1 {O-phosphopantetheine-L-serine at 112}, MALSU1, MIEF1
  39S ribosomal subunit:mRNA:peptidyl-tRNA at P site:tRNA at E site:MALSU1:MIEF:NDUFAB1 = complex of 39S ribosomal subunit, Mature tRNA with 3' CCA, MALSU1:MIEF1:NDUFAB1, mRNA, peptidyl-tRNA with elongated peptide
PMID: 33243891, 28892042
Follows, from another pathway: Translocation of peptidyl-tRNA from A-site to P-site (and translocation of 55S ribosome by 3 bases along mRNA) (in Mitochondrial translation elongation)
Leads to: step 2

Step 2. MTRFR:MTRES1 binds 39S ribosomal subunit:mRNA:peptidyl-tRNA:tRNA:MALSU1:MIEF1:NDUFAB1
The 39S subunit of a translationally stalled mitochondrial ribosome is separated from the 28S subunit and then binds the MTRFR:MTRES1 complex (Desai et al. 2020). The tRNA that is initially present at the E site of the stalled ribosome is not present in the 39S subunit:MTRFR:MTRES1 complex, therefore the tRNA is presumed to be ejected by the MTRFR:MTRES1 complex (Desai et al 2020). MTRFR occupies the empty A site of the 39S subunit while MTRES1 binds the anticodon stem-loop of the peptidyl tRNA (Desai et al. 2020).
Reaction: MTRFR:MTRES1 [mitochondrial matrix] + 39S ribosomal subunit:mRNA:peptidyl-tRNA at P site:tRNA at E site:MALSU1:MIEF:NDUFAB1 [mitochondrial inner membrane] => MTRFR:MTRES1:39S ribosomal subunit:mRNA:peptidyl-tRNA:MALSU1:MIEF1:NDUFAB1 [mitochondrial inner membrane] + Mature tRNA with 3' CCA [mitochondrial matrix]
Where:
  MTRFR:MTRES1 = complex of MTRFR, MTRES1
  MTRFR:MTRES1:39S ribosomal subunit:mRNA:peptidyl-tRNA:MALSU1:MIEF1:NDUFAB1 = complex of MTRFR:MTRES1, 39S ribosomal subunit:mRNA:peptidyl-tRNA at P-site:MALSU1:MIEF1:NDUFAB1
  39S ribosomal subunit:mRNA:peptidyl-tRNA at P-site:MALSU1:MIEF1:NDUFAB1 = complex of 39S ribosomal subunit, MALSU1:MIEF1:NDUFAB1, mRNA, peptidyl-tRNA with elongated peptide
PMID: 33243891
Leads to: step 3

Step 3. MTRFR:MTRES1:39S ribosomal subunit:mRNA:peptidyl-tRNA:MALSU1:MIEF1:NDUFAB1 dissociates
After the MTRFR:MTRES1 complex binds the dissociated 39S ribosomal subunit. MTRFR appears to bind the empty A site, MTRES1 binds and repositions the peptidyl-tRNA, ejecting the E-site tRNA. The MTRFR:MTRES1 heterodimer then hydrolyzes the peptidyl-tRNA and ejects the nascent polypeptide chain and the P-site tRNA, regenerating the free 39S ribosomal subunit (Desai et al. 2020). Like other translation termination factors, MTRFR has a conserved GGQ motif which participates in hydrolyzing the peptidyl-tRNA bond (Desai et al. 2020)
Reaction: MTRFR:MTRES1:39S ribosomal subunit:mRNA:peptidyl-tRNA:MALSU1:MIEF1:NDUFAB1 [mitochondrial inner membrane] => MTRFR:MTRES1 [mitochondrial matrix] + 39S ribosomal subunit [mitochondrial inner membrane] + Mature tRNA with 3' CCA [mitochondrial matrix] + MALSU1:MIEF1:NDUFAB1 [mitochondrial inner membrane] + nascent polypeptide [mitochondrial matrix]
Catalyst: MTRFR:MTRES1:39S ribosomal subunit:mRNA:peptidyl-tRNA:MALSU1:MIEF1:NDUFAB1 [mitochondrial inner membrane], peptidyl-tRNA hydrolase activity (active unit: ICT1,MTRFR) (EC 3.1.1.29)
PMID: 33243891, 33878294

Step 4. 55S mitochondrial ribosome:non-stop mRNA binds ICT1 (MRPL58)
Messenger RNAs lacking a stop codon (non-stop mRNAs) can arise from hydrolysis, premature termination, transcription error, or mutation. Lacking a stop codon, they do not recruit either of the mitochondrial termination factors (MTRF1, MTRF1L), cause ribosome stalling, and must be dissociated from the ribosome by a rescue factor, ICT1 (MRPL58) (Feaga et al. 2016, Kummer et al. 2021). Non-stop mRNAs are translated to the 3' residue of the mRNA, leaving an mRNA channel in the ribosome that is empty from the A site to the leading edge of the ribosome, but is filled from the P site to the trailing edge. The empty portion of the mRNA channel is recognized and filled by the C-terminal extension of ICT1 (Kummer et al. 2021). ICT1 then hydrolyzes the peptidyl-tRNA bond between the nascent peptide and the tRNA in the P-site of the ribosome. The ribosome is then recycled to 39S and 28S subunits through an uncharacterized mechanism. An additional ICT1 molecule is an integral subunit of the 39S ribosomal subunit (Richter et al. 2010).
Reaction: 55S ribosome:non-stop mRNA:peptidyl-tRNA at P-site:tRNA at E-site [mitochondrial inner membrane] + ICT1 (MRPL58) [mitochondrial matrix] => 55S ribosome:non-stop mRNA:peptidyl-tRNA at P-site:tRNA at E-site:ICT1 [mitochondrial inner membrane]
Where:
  55S ribosome:non-stop mRNA:peptidyl-tRNA at P-site:tRNA at E-site = complex of non-stop mRNA, Mature tRNA with 3' CCA, 55S ribosome, peptidyl-tRNA with elongated peptide
  55S ribosome:non-stop mRNA:peptidyl-tRNA at P-site:tRNA at E-site:ICT1 = complex of non-stop mRNA, Mature tRNA with 3' CCA, 55S ribosome, peptidyl-tRNA with elongated peptide, ICT1 (MRPL58)
PMID: 27029019, 20186120, 33878294
Follows, from another pathway: Translocation of peptidyl-tRNA from A-site to P-site (and translocation of 55S ribosome by 3 bases along mRNA) (in Mitochondrial translation elongation)
Leads to: step 5

Step 5. ICT1 hydrolyzes the peptidyl-tRNA bond of the nascent polypeptide
ICT1 (MRPL58) hydrolyzes the peptidyl-tRNA bond (Richter et al. 2010, Feaga et al. 2016) in nascent proteins produced by ribosomes stalled on mRNAs that extend less than about 6 nucleotides beyond the A-site (Feaga et al. 2016). This class includes mRNAs that have no stop codon and therefore are translated to the 3'-most nucleotide. After hydrolysis of the peptidyl-tRNA, the ribosomal subunits are separated and the mRNA is extracted by an uncharacterized mechanism.
Reaction: 55S ribosome:non-stop mRNA:peptidyl-tRNA at P-site:tRNA at E-site:ICT1 [mitochondrial inner membrane] => 55S ribosome:non-stop mRNA:tRNA:ICT1 [mitochondrial inner membrane] + nascent polypeptide [mitochondrial matrix]
Catalyst: 55S ribosome:non-stop mRNA:peptidyl-tRNA at P-site:tRNA at E-site:ICT1 [mitochondrial inner membrane], peptidyl-tRNA hydrolase activity (active unit: ICT1 (MRPL58)) (EC 3.1.1.29)
Where:
  55S ribosome:non-stop mRNA:tRNA:ICT1 = complex of non-stop mRNA, 2 Mature tRNA with 3' CCA, 55S ribosome, ICT1 (MRPL58)
PMID: 27029019, 20186120

Genes (114): AURKAIP1, CHCHD1, DAP3, ERAL1, GADD45GIP1, KGD4, MALSU1, MIEF1, MRPL1, MRPL10, MRPL11, MRPL12, MRPL13, MRPL14, MRPL15, MRPL16, MRPL17, MRPL18, MRPL19, MRPL2, MRPL20, MRPL21, MRPL22, MRPL23, MRPL24, MRPL27, MRPL28, MRPL3, MRPL30, MRPL32, MRPL33, MRPL34, MRPL35, MRPL36, MRPL37, MRPL38, MRPL39, MRPL4, MRPL40, MRPL41, MRPL42, MRPL43, MRPL44, MRPL45, MRPL46, MRPL47, MRPL48, MRPL49, MRPL50, MRPL51, MRPL52, MRPL53, MRPL54, MRPL55, MRPL57, MRPL58, MRPL9, MRPS10, MRPS11, MRPS12, MRPS14, MRPS15, MRPS16, MRPS17, MRPS18A, MRPS18B, MRPS18C, MRPS2, MRPS21, MRPS22, MRPS23, MRPS24, MRPS25, MRPS26, MRPS27, MRPS28, MRPS30, MRPS31, MRPS33, MRPS34, MRPS35, MRPS5, MRPS6, MRPS7, MRPS9, MT-RNR1, MT-RNR2, MT-TA, MT-TC, MT-TD, MT-TE, MT-TF, MT-TG, MT-TH, MT-TI, MT-TK, MT-TL1, MT-TL2, MT-TM, MT-TN, MT-TP, MT-TQ, MT-TR, MT-TS1, MT-TS2, MT-TT, MT-TV, MT-TW, MT-TY, MTRES1, MTRFR, NDUFAB1, OXA1L, PTCD3